Ribitol
Rattus norvegicus, Comparative Toxicogenomics Database, MeSH D012255

Effects on cell and tissue processes:
- [Benzo(a)pyrene affects hexitol metabolic process] which results in decreased abundance of Ribitol, in Lung (PMID 36736873)
- [Methomyl affects pentose metabolic process] which results in increased abundance of Ribitol, in Urine (PMID 28425351)
- Vitamin E inhibits the reaction [[Methomyl affects pentose metabolic process] which results in increased abundance of Ribitol], in Urine (PMID 28425351)
